Glycolysis in Hamiltonella defensa subsp. Acyrthosiphon pisum (strain 5AT)

Class: Carbohydrate degradation

Sub-pathway: D-glyceraldehyde 3-phosphate and glycerone phosphate from D-glucose
Step 2 of 4: Glucose-6-phosphate isomerase, gene pgi (HDEF_0049), UniProt C4K8I7, EC 5.3.1.9
  alpha-D-glucose 6-phosphate = beta-D-fructose 6-phosphate [RHEA:11816]
  Location: Cytoplasm
  Evidence for the pathway: by sequence model
Step 3 of 4: ATP-dependent 6-phosphofructokinase, gene pfkA (HDEF_1894), UniProt C4K7E1, EC 2.7.1.11
  beta-D-fructose 6-phosphate + ATP = beta-D-fructose 1,6-bisphosphate + ADP + H(+) [RHEA:16109]
  Cofactors: Mg(2+)
  Regulation: Allosterically activated by ADP and other diphosphonucleosides, and allosterically inhibited by phosphoenolpyruvate.
  Location: Cytoplasm
  Evidence for the pathway: by sequence model

Sub-pathway: pyruvate from D-glyceraldehyde 3-phosphate
Step 3 of 5: 2,3-bisphosphoglycerate-dependent phosphoglycerate mutase, gene gpmA (HDEF_0267), UniProt C4K389, EC 5.4.2.11
  (2R)-2-phosphoglycerate = (2R)-3-phosphoglycerate [RHEA:15901]
  Function: Catalyzes the interconversion of 2-phosphoglycerate and 3-phosphoglycerate.
  Evidence for the pathway: by sequence model
Step 4 of 5: Enolase, gene eno (HDEF_0766), UniProt C4K4K1, EC 4.2.1.11
  (2R)-2-phosphoglycerate = phosphoenolpyruvate + H2O [RHEA:10164]
  Cofactors: Mg(2+)
  Location: Cytoplasm. Secreted. Cell surface
  Evidence for the pathway: by sequence model
